NRAS: pathway-derived functional interactions
Reactome functional interaction network. Organism: Homo sapiens.

NRAS acts on [activation, catalysis, inhibition, same complex, shared input] RASA1.
NRAS acts on [activation, catalysis, same complex, shared input] RALGDS.
NRAS acts on [activation, catalysis] RAC1.
NRAS acts on [activation, same reaction] YWHAZ.
NRAS acts on [activation] PIM1, RHOA, RIN1, SFN, TRPV1, YWHAE, YWHAG, YWHAH, YWHAQ.
NRAS acts on [catalysis, inhibition, same complex, same reaction, shared input] KSR1.
NRAS acts on [catalysis, same complex, shared input] PIK3CB.
NRAS acts on [catalysis, shared input] RPS27A, UBA52, UBB, UBC.
NRAS acts on [catalysis] MAP3K4, PIK3C3, PIK3CD, RALA, RALB, RGL2.
NRAS acts on and is acted on by [activation, catalysis, same complex, same reaction, shared input] BRAF.
NRAS acts on and is acted on by [activation, catalysis, same complex, shared input] RAF1, YWHAB.
NRAS acts on and is acted on by [catalysis, same complex, shared input] ARAF.
NRAS acts on and is acted on by [catalysis, shared input] HRAS, KRAS.
NRAS inhibits (-) [inhibition] AGK, AKAP9, FAM131B, KIAA1549, PAPSS1, SND1, TRIM24.
NRAS is acted on by [activation, catalysis, inhibition, same complex, shared input] MAPK1.
NRAS is acted on by [activation, catalysis] BDNF, CSF2, CSF2RA, CSF2RB, EGF, EGFR, ERBB2, ERBB3, FGF1, FGF10, FGF16, FGF17, FGF18, FGF19, FGF2, FGF20, FGF22, FGF23, FGF3, FGF4, FGF5, FGF6, FGF7, FGF8, FGF9, FGFR1, FGFR2, FGFR3, FGFR4, FRS2, FRS3, GRB2, IL2, IL2RA, IL2RB, IL2RG, JAK1, JAK2, JAK3, KL, KLB, NRG1, NTF4, NTRK2, PDGFB, PDGFRB, RASGRF1, RASGRP1, SHC1, SOS1.
NRAS is acted on by [activation, same reaction] SRC.
NRAS is acted on by [activation] CD209, EFNB1, EFNB2, EFNB3, EPHB2, GAB1, GNAI1, GNAI3, LCK, MAP3K11, NTF3, NTRK3, PHB1, PTPN11, SOCS3.
NRAS is acted on by [catalysis, inhibition, same complex, shared input] MAP2K1, MAP2K2, MAPK3.
NRAS is acted on by [catalysis] ACTN2, ANGPT1, AREG, ARTN, BTC, CAMK2A, CAMK2B, CDC37, CRKL, DLG1, DLG2, DLG3, DLG4, EPGN, EPO, EPOR, ERBB4, EREG, ERLIN2, ETV6, FLT3, FLT3LG, FYN, GDNF, GFRA1, GFRA2, GFRA3, GFRA4, GOLGA7, GOLGB1, GRAP2, GRIN1, GRIN2B, HBEGF, HGF, HSP90AA1, IL3, IL3RA, IL5, IL5RA, IRS1, IRS2, KIT, KITLG, LAT, LCP2, LRRC7, LYN, MET, NCAM1, NEFL, NRG2, NRG4, NRTN, PAK1, PAK2, PAK3, PDGFA, PDGFRA, PLCG1, PPP5C, PSPN, PTK2, PTK2B, PTPRA, RANBP9, RAPGEF1, RAPGEF2, RASGEF1A, RASGRF2, RASGRP3, RASGRP4, RCE1, RET, SHC2, SHC3, SOS2, SPHK1, SPTA1, SPTAN1, SPTB, SPTBN1, SPTBN2, SPTBN4, SPTBN5, TEK, TGFA, VAV1, ZDHHC9.
NRAS is acted on by [expression control] CREB1, JUN, MYB, TFAP2A.
NRAS is functionally linked, without direction, to [activation, inhibition] GAB2.
NRAS is functionally linked, without direction, to [catalysis, inhibition, same complex, shared input] MARK3.
NRAS is functionally linked, without direction, to [catalysis, inhibition] ABHD17A, ABHD17B, ABHD17C, FNTA, FNTB, ICMT, LYPLA1.
NRAS is functionally linked, without direction, to [same complex, same reaction, shared input] PEBP1.
NRAS is functionally linked, without direction, to [same complex, shared input] DAB2IP, NF1, PDPK1, PIK3CA, PIK3R1, PIK3R2, PRKCZ, RASA2, RASA3, RASA4, RASAL1, RASAL2, RASAL3, SPRED1, SYNGAP1, TIAM1.
NRAS is functionally linked, without direction, to [same complex] IKZF3.
NRAS is functionally linked, without direction, to [same reaction] CALM3, GNA13, IQGAP1, PPP2CA, PPP2R1A, PPP2R2B, PRKCA, PRKCB.
NRAS is inhibited by (-) [inhibition, same complex, shared input] BRAP.
NRAS is inhibited by (-) [inhibition] ARHGAP35, DOK2.